Ligand: A-794282
Type: synthetic organic

Targets:
mGlu1 receptor [GRM1] (allosteric modulator, negative; pIC50 8.5; human; PMID 16279797)
mGlu1 receptor [Grm1] (allosteric modulator, negative; pIC50 8.3; rat; PMID 18054908)